MNXR204848: reaction in the MetaNetX namespace

Reaction: D-glucuronate + (3R,5S)-fluvastatin = fluvstatin-glucuronide + H2O
Not balanced or not checked.
Compounds:
- D-glucuronate (MNXM1105765; chebi:58720), C6H9O7, charge -1, SMILES O=C([O-])[C@H]1OC(O)[C@H](O)[C@@H](O)[C@@H]1O
- (3R,5S)-fluvastatin (MNXM1368308; chebi:38565), C24H26FNO4, charge 0, SMILES CC(C)N1C2=C(C=CC=C2)C(C2=CC=C(F)C=C2)=C1/C=C/[C@@H](O)C[C@@H](O)CC(=O)O
- fluvstatin-glucuronide (MNXM1582453; vmhM:fvsgluc), C30H32FNNaO10, charge -1, SMILES CC(C)N1C2=CC=CC=C2C(C2=CC=C(F)C=C2)=C1/C=C/C(O)CC(CC(=O)[O-])OC1OC(C(=O)[O-])C(O)C(O)C1O.[Na+]
- H2O (WATER; mnx:WATER), H2O, charge 0, SMILES [H]O[H]

The same reaction in each source database:
- VMH FVSGLUC_GLCAASE: Water + fluvstatin-glucuronide => D-glucuronate + fluvastatin
- VMH FVSGLUC_GLCAASEe: Water + fluvstatin-glucuronide => D-glucuronate + fluvastatin
- VMH FVSGLUC_GLCAASEepp: Water + fluvstatin-glucuronide => D-glucuronate + fluvastatin
